3,4,5,3',4'-pentachlorobiphenyl
Sus scrofa, Comparative Toxicogenomics Database, MeSH C023035

3,4,5,3',4'-pentachlorobiphenyl results in increased expression of protein:
- AHR (PMID 16552988)
- CCL2 (PMID 22521609)
- CYP1A1 (PMID 16291828)
- VCAM1 (PMID 20406653)

3,4,5,3',4'-pentachlorobiphenyl results in increased expression of mRNA:
- CCL2 (PMID 19265715)
- CYP1A1 (PMID 16291828)
- NQO1 (PMID 24709675)
- VCAM1 (PMID 20406653)

3,4,5,3',4'-pentachlorobiphenyl results in increased activity of protein:
- AHR (PMID 22521609)
- CYP19A1 (PMID 16151981)

3,4,5,3',4'-pentachlorobiphenyl results in decreased expression of mRNA:
- CTSB, SLC5A5 (PMID 16291828)

3,4,5,3',4'-pentachlorobiphenyl results in decreased activity of protein:
- CYP11A1, HSD17B1 (PMID 16151981)

Interactions in context:
- epigallocatechin gallate inhibits the reaction [3,4,5,3',4'-pentachlorobiphenyl results in increased activity of AHR protein] (PMID 22521609)
- CAV1 mutant form inhibits the reaction [3,4,5,3',4'-pentachlorobiphenyl results in increased expression of CCL2 mRNA] (PMID 19265715)
- CAV1 mutant form inhibits the reaction [3,4,5,3',4'-pentachlorobiphenyl results in increased expression of VCAM1 mRNA] (PMID 24709675)
- CAV1 mutant form inhibits the reaction [3,4,5,3',4'-pentachlorobiphenyl results in increased expression of VCAM1 protein] (PMID 20406653)
- CAV1 mutant form promotes the reaction [3,4,5,3',4'-pentachlorobiphenyl results in increased expression of NQO1 mRNA] (PMID 24709675)
- epigallocatechin gallate inhibits the reaction [3,4,5,3',4'-pentachlorobiphenyl results in increased expression of CCL2 mRNA] (PMID 22521609)
- epigallocatechin gallate inhibits the reaction [3,4,5,3',4'-pentachlorobiphenyl results in increased expression of CCL2 protein] (PMID 22521609)
- NFE2L2 protein affects the reaction [3,4,5,3',4'-pentachlorobiphenyl results in increased expression of CCL2 mRNA] (PMID 22521609)
- [3,4,5,3',4'-pentachlorobiphenyl co-treated with Testosterone] results in increased activity of CYP19A1 protein (PMID 16151981)
- epigallocatechin gallate inhibits the reaction [3,4,5,3',4'-pentachlorobiphenyl results in increased expression of CYP1A1 mRNA] (PMID 22521609)
- epigallocatechin gallate inhibits the reaction [3,4,5,3',4'-pentachlorobiphenyl results in increased expression of CYP1A1 protein] (PMID 22521609)
- NFE2L2 protein affects the reaction [3,4,5,3',4'-pentachlorobiphenyl results in increased expression of CYP1A1 mRNA] (PMID 22521609)
- Quercetin inhibits the reaction [3,4,5,3',4'-pentachlorobiphenyl results in increased expression of CYP1A1 protein] (PMID 19608276)
- [epigallocatechin gallate co-treated with 3,4,5,3',4'-pentachlorobiphenyl] results in increased expression of GSTO1 mRNA (PMID 22521609)
- 2-(2-amino-3-methoxyphenyl)-4H-1-benzopyran-4-one inhibits the reaction [3,4,5,3',4'-pentachlorobiphenyl results in increased phosphorylation of and results in increased activity of MAPK1 protein] (PMID 20406653)
- 3,4,5,3',4'-pentachlorobiphenyl results in increased phosphorylation of and results in increased activity of MAPK1 protein (PMID 20406653)
- 2-(2-amino-3-methoxyphenyl)-4H-1-benzopyran-4-one inhibits the reaction [3,4,5,3',4'-pentachlorobiphenyl results in increased phosphorylation of and results in increased activity of MAPK3 protein] (PMID 20406653)
- 3,4,5,3',4'-pentachlorobiphenyl results in increased phosphorylation of and results in increased activity of MAPK3 protein (PMID 20406653)
- NFE2L2 protein affects the reaction [3,4,5,3',4'-pentachlorobiphenyl results in increased expression of VCAM1 mRNA] (PMID 22521609)
- [epigallocatechin gallate co-treated with 3,4,5,3',4'-pentachlorobiphenyl] results in increased expression of NQO1 mRNA (PMID 22521609)
- 2-(2-amino-3-methoxyphenyl)-4H-1-benzopyran-4-one inhibits the reaction [3,4,5,3',4'-pentachlorobiphenyl results in increased expression of VCAM1 mRNA] (PMID 20406653)
- epigallocatechin gallate inhibits the reaction [3,4,5,3',4'-pentachlorobiphenyl results in increased expression of VCAM1 mRNA] (PMID 22521609)
- epigallocatechin gallate inhibits the reaction [3,4,5,3',4'-pentachlorobiphenyl results in increased expression of VCAM1 protein] (PMID 22521609)
